# Gorgostane
KEGG compound C19668

## Properties
* Formula: C30H52
* Exact mass: 412.4069
* Mol weight: 412.73

## Cross-references
* PubChem: 135626136
